MNXR162071: Phospholipid: diacylglycerol acyltransferase (16:0/16:0/18:2(9Z,12Z))

Reaction: 1-18:2(9Z,12Z)-2-lysophosphatidylethanolamine + Triacylglycerol (16:0/16:0/18:2(9Z,12Z)) = Phosphatidylethanolamine(18:2(9Z,12Z)/18:2(9Z,12Z)) + 1,2-dihexadecanoyl-sn-glycerol
Not balanced or not checked.
Compounds:
- 1-18:2(9Z,12Z)-2-lysophosphatidylethanolamine (MNXM1091656; biggM:1agpe182)
- Triacylglycerol (16:0/16:0/18:2(9Z,12Z)) (MNXM1094174; biggM:tag160160182n6)
- Phosphatidylethanolamine(18:2(9Z,12Z)/18:2(9Z,12Z)) (MNXM1093887; biggM:pe182_9_12)
- 1,2-dihexadecanoyl-sn-glycerol (MNXM3132; chebi:82929), C35H68O5, charge 0, SMILES CCCCCCCCCCCCCCCC(=O)OC[C@H](CO)OC(=O)CCCCCCCCCCCCCCC

The same reaction in each source database:
- BiGG PLDAGAT_PALM_PALM_LNA_PE_13_c (Phospholipid: diacylglycerol acyltransferase (16:0/16:0/18:2(9Z,12Z))): 1-18:2(9Z,12Z)-2-lysophosphatidylethanolamine + Triacylglycerol (16:0/16:0/18:2(9Z,12Z)) = 1,2-Diacyl-sn-glycerol (dihexadecanoyl, n-C16:0) + Phosphatidylethanolamine(18:2(9Z,12Z)/18:2(9Z,12Z))
